DOK4
Type: protein
Organism: Homo sapiens
Identifier: Q8TEW6
Protein name: Docking protein 4

Curated causal relations that act on it:
- INSR (Insulin receptor) up-regulates DOK4 (indirect).
  Evidence (PMID 12730241; Homo sapiens, muscle, skeletal muscle, kidney): Irs5/dok4 and irs6/dok5 represent two new signaling proteins with potential roles in insulin and igf-1 action.
- RET (Proto-oncogene tyrosine-protein kinase receptor Ret) up-regulates DOK4 by binding.
  Evidence (PMID 11470823; Homo sapiens, neuron): We identified two new family members, dok-4 and dok-5, that can directly associate with y1062 of c-ret dok-4 and dok-5 enhance c-ret-dependent activation of mitogen-activated protein kinase